# Htr5a
Organism: Mus musculus
Protein name: 5-hydroxytryptamine receptor 5A

Ligands in cell-cell communication lists:
- Tph1 (Tryptophan 5-hydroxylase 1): listed by Cain 2020, LIANA mouse consensus, NicheNet v1, OmniPath ligrecextra; stimulation; PMID 32196115, 10953292
- 5-HT-DOPA (made or released through Ddc): listed by CellChatDB v2; SerotoninDopamin signalling; non-protein signaling
- 5HT (made or released through Tph1+Tph2+Ddc+Slc18a1+Slc18a2): listed by NeuronChatDB; Neurotransmitter
- Agt (Angiotensinogen): listed by NicheNet v1; predicted
- Anxa1 (Annexin A1): listed by NicheNet v1; predicted
- Apln (Apelin): listed by NicheNet v1; predicted
- App (Amyloid-beta precursor protein): listed by NicheNet v1; predicted
- C3 (Complement C3): listed by NicheNet v1; predicted
- Ccl19 (C-C motif chemokine 19): listed by NicheNet v1; predicted
- Ccl20 (C-C motif chemokine 20): listed by NicheNet v1; predicted
- Ccl21a (C-C motif chemokine 21a): listed by NicheNet v1; predicted
- Ccl25 (C-C motif chemokine 25): listed by NicheNet v1; predicted
- Ccl28 (C-C motif chemokine 28): listed by NicheNet v1; predicted
- Ccl5 (C-C motif chemokine 5): listed by NicheNet v1; predicted
- Cort (Cortistatin): listed by NicheNet v1; predicted
- Cxcl1 (Growth-regulated alpha protein): listed by NicheNet v1; predicted
- Cxcl10 (C-X-C motif chemokine 10): listed by NicheNet v1; predicted
- Cxcl11 (C-X-C motif chemokine 11): listed by NicheNet v1; predicted
- Cxcl12 (Stromal cell-derived factor 1): listed by NicheNet v1; predicted
- Cxcl13 (C-X-C motif chemokine 13): listed by NicheNet v1; predicted
- Cxcl16 (C-X-C motif chemokine 16): listed by NicheNet v1; predicted
- Cxcl2 (C-X-C motif chemokine 2): listed by NicheNet v1; predicted
- Cxcl5 (C-X-C motif chemokine 5): listed by NicheNet v1; predicted
- Cxcl9 (C-X-C motif chemokine 9): listed by NicheNet v1; predicted
- Gal (Galanin peptides): listed by NicheNet v1; predicted
- Gm13306: listed by NicheNet v1; predicted
- Hc: listed by NicheNet v1; predicted
- Hebp1 (Heme-binding protein 1): listed by NicheNet v1; predicted
- Insl5 (Insulin-like peptide INSL5): listed by NicheNet v1; predicted
- Kng1 (Kininogen-1): listed by NicheNet v1; predicted
- Nms (Neuromedin-S): listed by NicheNet v1; predicted
- Nmu (Neuromedin-U): listed by NicheNet v1; predicted
- Npb (Neuropeptide B): listed by NicheNet v1; predicted
- Npw: listed by NicheNet v1; predicted
- Npy (Pro-neuropeptide Y): listed by NicheNet v1; predicted
- Pdyn (Proenkephalin-B): listed by NicheNet v1; predicted
- Penk (Proenkephalin-A): listed by NicheNet v1; predicted
- Pf4 (Platelet factor 4): listed by NicheNet v1; predicted
- Pmch (Pro-MCH): listed by NicheNet v1; predicted
- Pnoc (Prepronociceptin): listed by NicheNet v1; predicted
- Pomc (Pro-opiomelanocortin): listed by NicheNet v1; predicted
- Ppbp: listed by NicheNet v1; predicted
- Ppy (Pancreatic polypeptide prohormone): listed by NicheNet v1; predicted
- Pyy (Peptide YY): listed by NicheNet v1; predicted
- Rln3 (Relaxin-3): listed by NicheNet v1; predicted
- Saa1 (Serum amyloid A-1 protein): listed by NicheNet v1; predicted
- Serotonin: listed by MEBOCOST; metabolite receptor
- Sst (Somatostatin): listed by NicheNet v1; predicted
- Tph1+Slc18a1: listed by CellChatDB v2; 5-HT signalling; non-protein signaling; PMID 23328530
- Tph1+Slc18a2: listed by CellChatDB v2; 5-HT signalling; non-protein signaling; PMID 23328530
- Tph1+Slc6a4: listed by CellChatDB v2; 5-HT signalling; non-protein signaling; PMID 23328530
- Tph2+Slc18a1: listed by CellChatDB v2; 5-HT signalling; non-protein signaling; PMID 23328530
- Tph2+Slc18a2: listed by CellChatDB v2; 5-HT signalling; non-protein signaling; PMID 23328530
- Tph2+Slc6a4: listed by CellChatDB v2; 5-HT signalling; non-protein signaling; PMID 23328530